TreR - Thermotogales
Thermotogales, RegPrecise 3

Biological process: Trehalose utilization
Effector: Trehalose
Regulator family: ROK
Regulator type: Transcription factor
Regulation mode: repressor
Genomes: Thermotoga sp. RQ2 (5 genes); Thermotoga maritima MSB8 (2 genes); Thermotoga neapolitana DSM 4359 (6 genes); Fervidobacterium nodosum Rt17-B1 (5 genes); Thermotoga petrophila RKU-1 (6 genes); Thermosipho melanesiensis BI429 (5 genes); Thermotoga lettingae TMO (5 genes); Thermosipho africanus TCF52B (5 genes); Thermotogales bacterium TBF 19.5.1 (5 genes); Thermotoga naphthophila RKU-10 (6 genes)
Most common sites: ATTAATTCAAGTTACGAATAAAT, TTATTTTCATTTAACGAAAAAAA, tTaTtTTCATTTAACGAAaAAAa, ATATATTCGAATTTCGAATATAT, ATATATTCGAAATTCGAATATAT, ATTATTTCGAAATTCAAAAAAAT

Regulated gene orthologs, most conserved first:
- treT (Trehalose synthase, nucleoside diphosphate glucose dependent): 10 of 10 genomes (TRQ2_0542, TM0392, CTN_0277, Fnod_0451, Tpet_0528, Tmel_1821, Tlet_1841, THA_843, Kole_0299, Tnap_0184)
- treR (Regulator of trehalose utilization TreR, ROK family): 10 of 10 genomes (TRQ2_0541, TM0393, CTN_0276, Fnod_0452, Tpet_0527, Tmel_1822, Tlet_1840, THA_842, Kole_0300, Tnap_0185)
- treE (Trehalose ABC transporter, substrate-binding component): 7 of 10 genomes (TRQ2_0970, CTN_0780, Fnod_0450, Tpet_0954, Tmel_1820, THA_844, Tnap_0600)
- treF (Trehalose ABC transporter, permease component 1): 7 of 10 genomes (TRQ2_0971, CTN_0779, Fnod_0449, Tpet_0955, Tmel_1819, THA_845, Tnap_0599)
- treG (Trehalose ABC transporter, permease component 2): 7 of 10 genomes (TRQ2_0972, CTN_0778, Fnod_0448, Tpet_0956, Tmel_1818, THA_846, Tnap_0598)
- amyE (extracellular alpha-amylase precursor): 3 of 10 genomes (CTN_0781, Tpet_0953, Tnap_0601)
- treX (Predicted trehalose ABC transporter, substrate-binding component (Archaea-type)): 2 of 10 genomes (Tlet_1844, Kole_0303)
- treY (Predicted trehalose ABC transporter, permease component 1 (Archaea-type)): 2 of 10 genomes (Tlet_1843, Kole_0302)
- treZ (Predicted trehalose ABC transporter, permease component 2 (Archaea-type)): 2 of 10 genomes (Tlet_1842, Kole_0301)
